cardiolipin tetratetradecanoyl (cpd15426) in ModelSEED biochemistry

formula C65H124O17P2, charge -2, mass 1238.0

BiGG clpn140

Formed in:
- 2 Phosphatidylglycerol ditetradecanoyl <=> Glycerol + cardiolipin tetratetradecanoyl (rxn08227)
Consumed in:
- H2O + cardiolipin tetratetradecanoyl <=> 1,2-ditetradecanoyl-sn-glycerol 3-phosphate + Phosphatidylglycerol ditetradecanoyl (rxn08220)